a lyso-ornithine lipid (cpd37884) in ModelSEED biochemistry

formula C8H15N2O4R, charge 0; SMILES *[C@@H](O)CC(=O)N[C@@H](CCC[NH3+])C(=O)[O-]

ChEBI 138482

Formed in:
- Ornithine + a (3R)-hydroxyacyl-[ACP] <=> H+ + ACP + a lyso-ornithine lipid (rxn49364)
Consumed in:
- Long-Chain-Acyl-ACPs + a lyso-ornithine lipid <=> ACP + an N(2)-[(3R)-3-(acyloxy)acyl]-L-ornithine lipid (rxn53963)